Category: Nucleoplasm;Rods & Rings
Organism: Homo sapiens
Source: HPA subcellular, additional location

Members (2):
SCRIB, ZNF266